pH as the glucose signal
The glucose signal and metabolic p[H+]lux. Eric M Rubenstein, et al. EMBO J. 2010 Aug 4;29(15):2473-2474. PMC2928691, F1

pH as the glucose signal. In the presence of abundant glucose (red dots), high internal glycolytic flux leads to an increase of intracellular pH. Elevated internal pH promotes assembly of the V-ATPase, which promotes synthesis of cyclic AMP and subsequent activation of the PKA pathway.
